BirA regulon
Bacillus licheniformis DSM 13, RegPrecise 3

Biological process: Biotin biosynthesis
Effector: Biotin
Regulator family: BirA
Regulator locus tag: BLi02379
Regulog: BirA - Bacillales
Regulator type: Transcription factor
Regulation mode: repressor
Size: 7 genes in 2 operons
Method: comparative genomics reconstruction; positions are relative to the first gene's start codon

Regulated operons:
Operon bioW-bioA-bioF-bioD-bioB-bioI
  Site: ATGTTAAC-(15)-GTTAACAT at -55 (score 8.7)
  bioW (BLi00766): Pimeloyl-CoA synthase (EC 6.2.1.14)
  bioA (BLi00767): Adenosylmethionine-8-amino-7-oxononanoate aminotransferase (EC 2.6.1.62)
  bioF (BLi00768): 8-amino-7-oxononanoate synthase (EC 2.3.1.47)
  bioD (BLi00769): Dethiobiotin synthetase (EC 6.3.3.3)
  bioB (BLi00770): Biotin synthase (EC 2.8.1.6)
  bioI (BLi00771): Biotin biosynthesis protein BioI of cytochrome P450 family, pimeloyl-ACP producing
Operon bioY1
  Site: TTGTTAAC-(15)-GTTGACAA at -89 (score 8.7)
  bioY1 (BLi03385): Substrate-specific component BioY of biotin ECF transporter
